Type: synthetic organic

Targets:
- CB1 receptor [CNR1] (agonist; pKi 10.0; human; PMID 29963207)
- CB1 receptor [CNR1] (agonist; pKi 7.1; human; PMID 40044849)
- CB2 receptor [CNR2] (agonist; pKi 9.9; human; PMID 29963207)

Ligand: MDMB-Fubinaca